MNXR164695: 3-amino-5-hydroxybenzoate--[acyl-carrier protein] ligase

Reaction: 3-amino-5-hydroxybenzoyl-[streptovaricin PKS] + diphosphate + AMP = a holo acp domain within a [polyketide synthase] + ATP + 3-amino-5-hydroxybenzoate
Mass and charge balanced.
Compounds:
- 3-amino-5-hydroxybenzoyl-[streptovaricin PKS] (MNXM1089668; metacycM:Amino-Hydroxybenzoyl-Streptovaricin-PKS), C21H30N4O10PS*2, charge -1, SMILES [*]N[C@@H](COP(=O)([O-])OCC(C)(C)[C@@H](O)C(=O)NCCC(=O)NCCSC(=O)C1=CC(O)=CC(N)=C1)C([*])=O
- diphosphate (MNXM11; chebi:33019), HO7P2, charge -3, SMILES [H]OP(=O)([O-])OP(=O)([O-])[O-]
- AMP (MNXM728294; chebi:456215), C10H12N5O7P, charge -2, SMILES NC1=NC=NC2=C1N=CN2[C@@H]1O[C@H](COP(=O)([O-])[O-])[C@@H](O)[C@H]1O
- a holo acp domain within a [polyketide synthase] (MNXM3339; metacycM:Polyketide-ACP-Proteins), C14H25N3O8PS*2, charge -1, SMILES [*]N[C@@H](COP(=O)([O-])OCC(C)(C)[C@@H](O)C(=O)NCCC(=O)NCCS)C([*])=O
- ATP (MNXM3; chebi:30616), C10H12N5O13P3, charge -4, SMILES NC1=NC=NC2=C1N=CN2[C@@H]1O[C@H](COP(=O)([O-])OP(=O)([O-])OP(=O)([O-])[O-])[C@@H](O)[C@H]1O
- 3-amino-5-hydroxybenzoate (MNXM6786; chebi:71959), C7H6NO3, charge -1, SMILES NC1=CC(O)=CC(C(=O)[O-])=C1
EC numbers: 6.2.1.74 (3-amino-5-hydroxybenzoate--[acyl-carrier protein] ligase)

The same reaction in each source database:
- MetaCyc RXN-20268: 3-amino-5-hydroxybenzoate + ATP + a holo acp domain within a [polyketide synthase] => 3-amino-5-hydroxybenzoyl-[streptovaricin PKS] + AMP + diphosphate
